A compound

## Properties
  Formula: C12H8Cl2O3S
  Exact mass: 301.9571
  Mol weight: 303.1611

## Classification
  Pesticides > Obsolete pesticides > Insecticides > Acaricides

This compound is Chlorfenson.
KEGG compound C19024

## Cross-references
  CAS: 80-33-1
  PubChem: 124489696
  ChEBI: 82155
